Regulated operon: cotE
Organism: Bacillus subtilis 168
Source: DBTBS 4.1

Genes
Genes Synonyms Direction Genome position Function COG ID
cotE
+ 1775067..1775612

 

Operon evidence: Genome analysis
Reference: Ginetti F, et al. (1996)

Promoters

Binding factor Regulation Location Absolute position Binding seq.(cis-element) Experimental evidence
SigE Promoter -40:+3 1774933..1774975 TAAGTAAAGTTTCTAGGCACCCCTGCATACAATGGAACAGAAA Zheng LB & Losick R (1990): PE S1 RG DP DB
SigK Promoter -43:+5 1774999..1775046 ATAAAAATGCACACTAGACAAATGCCCAGCATAAGATAACACGAAGAA Zheng LB & Losick R (1990): PE S1 RG DP
Eichenberger P, et al. (2004): GS

Terminator

Terminator sequence Absolute position Position from stop codon Free energy [kcal/mol] Downstream of
AAAAAGGGACTAGGGGAGACAGTACCCCCAAGTCTCTTTTTTATATTGATA
     >>>>>>>>>>>         <<<<<<<<<<<
1775617..1775647
5..35
-16.8
cotE
